RPL6: innate immunity interactions
Curated in InnateDB. Organism: Homo sapiens.

- RNF2 (RING1B) physically associates with RPL6 (physical association). anti bait coimmunoprecipitation, epithelial cell, prostate gland, PMID 24457600